# large subunit ribosomal protein L4
KEGG ortholog K02926
Symbol: RP-L4, MRPL4, rplD

## Pathways
  Ribosome (map03010)

## Functional classification
  KEGG Orthology (KO) > Brite Hierarchies > Protein families: genetic information processing > Ribosome
  Ribosome > Ribosomal proteins > Mitochondria/ Chloroplast > Large subunit
  Ribosome > Ribosomal proteins > Bacteria > Large subunit
  Ribosomal proteins [br01610.html] > Ribosomal proteins in prokaryotes and eukaryotes

## Genes in model organisms
  Homo sapiens (human): MRPL4
  Mus musculus (house mouse): Mrpl4
  Drosophila melanogaster (fruit fly): mRpL4
  Caenorhabditis elegans (nematode): mrpl-4
  Saccharomyces cerevisiae (budding yeast): YML6
  Arabidopsis thaliana (thale cress): RPL4, AT2G20060
  Escherichia coli K-12 MG1655: rplD
  Bacillus subtilis subsp. subtilis 168: rplD
  Rattus norvegicus (rat): Mrpl4
  Danio rerio (zebrafish): mrpl4
  Schizosaccharomyces pombe (fission yeast): yml6
  Oryza sativa japonica (Japanese rice): 4332348, 4350797
  Mycobacterium tuberculosis H37Rv: rplD
  Pseudomonas aeruginosa PAO1: rplD
  Synechocystis sp. PCC 6803: rpl4

## Cross-references
  COG: COG0088
  GO: 0005762 0022625

## References
  Freedman LP et al. Autogenous control of the S10 ribosomal protein operon of Escherichia coli: genetic dissection of transcriptional and posttranscriptional regulation. Proc Natl Acad Sci U S A 84:6516-20 (1987) PMID:2442760
  Arnold RJ and Reilly JP. Observation of Escherichia coli ribosomal proteins and their posttranslational modifications by mass spectrometry. Anal Biochem 269:105-12 (1999) doi:10.1006/abio.1998.3077
